Organism: Homo sapiens

Complexes listed under this subunit:
- [this subunit] x2 [PDB; PDB:2mgs]

Subunit: CXCL5